One subsystem of Curated model of A. baumannii ATCC 19606 (BioModels MODEL2406250008), a genome-scale metabolic model of Acinetobacter baumannii ATCC 19606 = CIP 70.34 = JCM 6841: 1 reaction and 14 genes.

reaction | equation | compartment | EC | gene rule | PMID
(S)-3-hydroxybutanoyl-CoA hydro-lyase | (S)-3-Hydroxybutanoyl-CoA <-> Crotonoyl-CoA + H2O | cytoplasm | 4.2.1.17 | PROKKA_00996 or PROKKA_00568 or PROKKA_03338 or PROKKA_03672 or PROKKA_03728 or PROKKA_03089 or PROKKA_01638 or PROKKA_02023 or PROKKA_03742 or PROKKA_03721 or PROKKA_03671 or PROKKA_00204 or PROKKA_00821 or PROKKA_00997 | -

Subsystem: Fatty acid degradation; rn00310 Lysine degradation; rn00362 Benzoate degradation; rn00380 Tryptophan metabolism; rn00627 Aminobenzoate degradation; rn00650 Butanoate metabolism; rn00720 Carbon fixation pathways in prokaryotes; rn01100 Metabolic pathways; rn01120 Microbial metabolism in diverse environments; rn01200 Carbon metabolism; rn01212 Fatty acid metabolism